Heme O biosynthesis in Xanthomonas oryzae pv. oryzae (strain MAFF 311018)

Class: Porphyrin-containing compound metabolism

Sub-pathway: heme O from protoheme
Step 1 of 1: Protoheme IX farnesyltransferase, gene cyoE (XOO3911), UniProt Q2NYG1, EC 2.5.1.141
  heme b + (2E,6E)-farnesyl diphosphate + H2O = Fe(II)-heme o + diphosphate [RHEA:28070]
  Location: Cell inner membrane; Multi-pass membrane protein
  Function: Converts heme B (protoheme IX) to heme O by substitution of the vinyl group on carbon 2 of heme B porphyrin ring with a hydroxyethyl farnesyl side group.
  Evidence for the pathway: by sequence model
